HAS1: innate immunity interactions
Curated in InnateDB. Organism: Homo sapiens.

EGR1 interacts with HAS1 (physical association; HAS1 dna). chromatin immunoprecipitation assay, prostate cancer cell line, PMID 19032775